SHOC2-HRAS-PPP1CA complex
Organism: Homo sapiens
Complex Portal accession: CPX-26353
Also called: SHP complex; SHOC2-HRAS1-PPP1A complex; KIAA0862-HRAS-PPP1CA complex
Assembly: Heterotrimer

Holophosphatase complex which dephosphorylates members of RAF family proteins, RAF1 (P04049), BRAF (P15056) and ARAF (P10398) at key inhibitory phosphorylation sites Ser-259, Ser-365 and Ser-214, respectively, while eliminating inhibitory phosphorylation on RAF family proteins to potentiate MAPK signalling. Functions as a key regulator of RTK-RAS signalling, a pathway which regulates cell proliferation and survival through the MAP kinase cascade. Mutations mapped to protein-protein interfaces in the complex impair complex formation and stabilization. Gain-of-function and loss-of-function mutations in SHOC2 are linked to driving RASopathy and RAS-driven cancers including colorectal cancers.

Properties: Tripartite molecular structure in which a crescent-shaped SHOC2 acts as a scaffolding component to bind PPP1CA and HRAS through its Leucine-rich repeat region, and SHOC2 further interacts with a cryptic RVxF binding pocket in the N-terminal disordered region of PPP1CA. Initial complex formation is mediated by SHOC2-PPP1CA interactions and is stabilized by binding of GTP-loaded HRAS. HRAS activation leads to membrane localization of the SKP complex and dephosphorylation of RAF family proteins. HRAS binds SHOC2 with lower affinity than MRAS (O14807), and while MRAS (O14807) can outcompete HRAS interactions with SHOC2, the interaction sites and dephosphorylation sites on RAF family members are conserved.

Gene Ontology: protein serine/threonine phosphatase activity (GO:0004722); positive regulation of Ras protein signal transduction (GO:0046579); protein phosphatase type 1 complex (GO:0000164)

Components:
1. manganese(2+) (CHEBI:29035), 2 copies
2. GTP(4-) (CHEBI:37565), 1 copy
3. HRAS (GTPase HRas, UniProt P01112), 1 copy
4. PPP1CA (Serine/threonine-protein phosphatase PP1-alpha catalytic subunit, UniProt P62136), 1 copy
5. SHOC2 (Leucine-rich repeat protein SHOC-2, UniProt Q9UQ13), 1 copy

Disease: RASopathy [EFO:1001502]: Developmental syndrome caused by germline mutations in genes that alter the RAS subfamily and mitogen-activated protein kinases that control signal transduction. Known rasopathies include Noonan syndrome, LEOPARD syndrome, Colstello syndrome, neurofibromatosis type 1 and autoimmune lymphoproliferative syndrome. RASopathy syndromes are characterized by congenital cardiac, skeletal, and cognitive deficits.; Cancer [MONDO:0004992]: A tumor composed of atypical neoplastic, often pleomorphic cells that invade other tissues. Malignant neoplasms often metastasize to distant anatomic sites and may recur after excision. The most common malignant neoplasms are carcinomas (adenocarcinomas or squamous cell carcinomas), Hodgkin and non-Hodgkin lymphomas, leukemias, melanomas, and sarcomas.
EC: 3.6.5.2, 3.1.3.16
Rhea reactions: RHEA:20629, RHEA:19669, RHEA:47004
Evidence: physical interaction evidence used in manual assertion (ECO:0000353); intact:EBI-61184328
References: PMID 35830882, PMID 35831509, PMID 36175670, PMID 35768504